Pathway figure: Model proposed by Rakoff-Nahoum et al[]
Paper: Immune reaction and colorectal cancer: Friends or foes?. Vincenzo Formica, et al. World J Gastroenterol. 2014 Sep 21;20(35):12407-12419. PMC4168074, F1
Possible Homo sapiens genes, matched automatically to the figure's text: TLR4, TLR2, MYD88

Caption: Model proposed by Rakoff-Nahoum et al[]. Competent TLR4/TLR2/Myd88 pathway is physiologically activated by commensal micro-organisms and maintains epithelial homeostasis (A). Deficiency in TLR4/TLR2/Myd88 signal determines increased epithelial vulnerability and bacterial translocation with chronic colitis and cancer development (B). IECs: Intestinal epithelial cells; TLR: Toll-like receptor; CRC: Colorectal cancer; IL-6: Interleukin-6; MyD88: Myeloiddifferentiationfactor88.
